Curated chemical-gene interactions, Comparative Toxicogenomics Database (part 9 of 9)
Organism: Mus musculus

- ferrostatin-1 inhibits the reaction [the compound results in decreased establishment of Sertoli cell barrier], in Sertoli Cells, Cells, Cultured (PMID 39921026)
- [diethyl phthalate co-treated with Diethylhexyl Phthalate co-treated with Dibutyl Phthalate co-treated with diisononyl phthalate co-treated with diisobutyl phthalate co-treated with the compound] results in decreased estradiol secretion, in Ovarian Follicle (PMID 28013214)
- [Diethylhexyl Phthalate co-treated with Dibutyl Phthalate co-treated with the compound co-treated with 4-nonylphenol co-treated with 4-tert-octylphenol] affects estrogen metabolic process, in Testis (PMID 28611354)
- [[Diethylhexyl Phthalate co-treated with Dibutyl Phthalate co-treated with the compound co-treated with 4-nonylphenol co-treated with 4-tert-octylphenol] affects estrogen metabolic process] which results in decreased abundance of Estradiol, in Testis (PMID 28611354)
- [Diethylhexyl Phthalate co-treated with diethyl phthalate co-treated with Dibutyl Phthalate co-treated with the compound co-treated with diisononyl phthalate co-treated with diisobutyl phthalate] affects estrogen metabolic process, in Serum (PMID 34597818)
- [[Diethylhexyl Phthalate co-treated with diethyl phthalate co-treated with Dibutyl Phthalate co-treated with the compound co-treated with diisononyl phthalate co-treated with diisobutyl phthalate] affects estrogen metabolic process] which results in decreased abundance of Estradiol, in Serum (PMID 34597818)
- [diethyl phthalate co-treated with Diethylhexyl Phthalate co-treated with Dibutyl Phthalate co-treated with diisononyl phthalate co-treated with diisobutyl phthalate co-treated with the compound] results in decreased estrone secretion, in Ovarian Follicle (PMID 28013214)
- [Diethylhexyl Phthalate co-treated with diisononyl phthalate co-treated with the compound co-treated with Dibutyl Phthalate co-treated with diisobutyl phthalate co-treated with diethyl phthalate] affects estrous cycle, in Genitalia, Female (PMID 36929940)
- the compound results in increased fat cell differentiation, in 3T3 Cells (PMID 24155963)
- the compound results in increased fat cell differentiation, in Embryo, Mammalian, Fibroblasts, Cell Line, Tumor (PMID 27923775)
- the compound results in increased fat cell differentiation, in 3T3-L1 Cells (PMID 34520170)
- T 0070907 inhibits the reaction [the compound results in increased fat cell differentiation], in 3T3 Cells (PMID 24155963)
- [Diethylhexyl Phthalate co-treated with diisononyl phthalate co-treated with diisobutyl phthalate co-treated with Dibutyl Phthalate co-treated with diethyl phthalate co-treated with the compound] results in decreased fertilization, in Epididymis, Spermatozoa (PMID 33711355)
- [Diethylhexyl Phthalate co-treated with Dibutyl Phthalate co-treated with diethyl phthalate co-treated with diisobutyl phthalate co-treated with the compound co-treated with diisononyl phthalate] results in decreased germ cell development, in Germ Cells (PMID 30802670)
- the compound results in increased hippocampal neuron apoptotic process, in Dentate Gyrus, Neurons (PMID 36746855)
- Azacitidine inhibits the reaction [[Ovalbumin co-treated with the compound] results in increased inflammatory response], in Lung (PMID 28392331)
- [Ovalbumin co-treated with the compound] results in increased inflammatory response, in Lung (PMID 28392331)
- the compound affects iron ion homeostasis, in Testis (PMID 39921026)
- [the compound affects iron ion homeostasis] which results in increased abundance of Iron, in Testis (PMID 39921026)
- [Diethylhexyl Phthalate co-treated with Dibutyl Phthalate co-treated with the compound co-treated with 4-nonylphenol co-treated with 4-tert-octylphenol] affects Leydig cell proliferation, in Seminiferous Tubules (PMID 28611354)
- the compound promotes the reaction [[INS protein co-treated with Dexamethasone co-treated with 1-Methyl-3-isobutylxanthine] results in increased lipid droplet formation], in 3T3-L1 Cells (PMID 28595985)
- the compound results in increased lipid droplet formation, in 3T3-L1 Cells (PMID 34520170)
- Curcumin inhibits the reaction [the compound promotes the reaction [[INS protein co-treated with Dexamethasone co-treated with 1-Methyl-3-isobutylxanthine] results in increased lipid droplet formation]], in 3T3-L1 Cells (PMID 28595985)
- MIR34A mRNA affects the reaction [the compound results in increased lipid droplet formation], in 3T3-L1 Cells (PMID 34520170)
- [1-Methyl-3-isobutylxanthine co-treated with the compound co-treated with INS protein] results in increased lipid droplet organization, in 3T3-L1 Cells (PMID 26820058)
- [bisphenol A co-treated with Diethylhexyl Phthalate co-treated with Dibutyl Phthalate co-treated with the compound co-treated with diethyl phthalate co-treated with di-n-octyl phthalate co-treated with diisodecyl phthalate co-treated with diisononyl phthalate] results in increased lipid import into cell, in Liver (PMID 35739755)
- the compound results in increased lipid oxidation, in Testis (PMID 39921026)
- the compound results in increased lipid oxidation, in Sertoli Cells, Cells, Cultured (PMID 39921026)
- [the compound results in increased lipid oxidation] which results in increased abundance of Malondialdehyde, in Testis (PMID 39921026)
- [the compound results in increased lipid oxidation] which results in increased abundance of Malondialdehyde, in Sertoli Cells, Cells, Cultured (PMID 39921026)
- CP protein inhibits the reaction [[the compound results in increased lipid oxidation] which results in increased abundance of Malondialdehyde], in Sertoli Cells, Cells, Cultured (PMID 39921026)
- [diethyl phthalate co-treated with Diethylhexyl Phthalate co-treated with diisononyl phthalate co-treated with Dibutyl Phthalate co-treated with diisobutyl phthalate co-treated with the compound] results in increased macrophage chemotaxis, in Uterus, Macrophages (PMID 40323316)
- [Diethylhexyl Phthalate co-treated with Dibutyl Phthalate co-treated with the compound co-treated with 4-nonylphenol co-treated with 4-tert-octylphenol] affects male gonad development, in Testis (PMID 28611354)
- [Diethylhexyl Phthalate co-treated with Dibutyl Phthalate co-treated with the compound co-treated with 4-nonylphenol co-treated with 4-tert-octylphenol] affects male gonad development, in Seminiferous Epithelium (PMID 28611354)
- [Diethylhexyl Phthalate co-treated with Dibutyl Phthalate co-treated with diethyl phthalate co-treated with diisobutyl phthalate co-treated with the compound co-treated with diisononyl phthalate] affects male gonad development, in Testis (PMID 30802670)
- [bisphenol A co-treated with Diethylhexyl Phthalate co-treated with Dibutyl Phthalate co-treated with the compound co-treated with diethyl phthalate co-treated with di-n-octyl phthalate co-treated with diisodecyl phthalate co-treated with diisononyl phthalate] results in increased negative regulation of cell population proliferation, in Liver, Hepatocytes (PMID 35739755)
- [Diethylhexyl Phthalate co-treated with Dibutyl Phthalate co-treated with the compound co-treated with 4-nonylphenol co-treated with 4-tert-octylphenol] results in increased negative regulation of estradiol secretion, in Testis (PMID 29029336)
- [diethyl phthalate co-treated with Dibutyl Phthalate co-treated with Diethylhexyl Phthalate co-treated with the compound co-treated with diisobutyl phthalate co-treated with diisononyl phthalate] results in increased negative regulation of estradiol secretion, in Blood, Serum (PMID 37839492)
- the compound results in increased negative regulation of fertilization, in Ovary, Oocytes (PMID 36756972)
- the compound results in increased negative regulation of mitochondrial membrane potential, in Ovary, Oocytes (PMID 36756972)
- Nicotinamide Mononucleotide inhibits the reaction [the compound results in increased negative regulation of mitochondrial membrane potential], in Ovary, Oocytes (PMID 36756972)
- the compound results in increased negative regulation of oocyte maturation, in Ovary, Oocytes (PMID 36756972)
- the compound results in increased negative regulation of spindle assembly, in Ovary, Oocytes (PMID 36756972)
- [dimethyl phthalate co-treated with diethyl phthalate co-treated with Dibutyl Phthalate co-treated with the compound co-treated with Diethylhexyl Phthalate] results in increased negative regulation of testosterone biosynthetic process, in Leydig Cells, Tumor Cells, Cultured (PMID 35739735)
- the compound results in increased negative regulation of testosterone secretion, in Testis, Leydig Cells (PMID 38227285)
- [diethyl phthalate co-treated with Dibutyl Phthalate co-treated with Diethylhexyl Phthalate co-treated with the compound co-treated with diisobutyl phthalate co-treated with diisononyl phthalate] results in increased negative regulation of testosterone secretion, in Blood, Serum (PMID 37839492)
- [diethyl phthalate co-treated with Dibutyl Phthalate co-treated with diisobutyl phthalate co-treated with Diethylhexyl Phthalate co-treated with the compound co-treated with diisononyl phthalate] results in increased negative regulation of testosterone secretion, in Blood, Serum (PMID 39947446)
- schizandrin B inhibits the reaction [the compound results in increased negative regulation of testosterone secretion], in Testis, Leydig Cells (PMID 38227285)
- [diethyl phthalate co-treated with Diethylhexyl Phthalate co-treated with Dibutyl Phthalate co-treated with diisononyl phthalate co-treated with diisobutyl phthalate co-treated with the compound] results in decreased oocyte development, in Ovarian Follicle (PMID 28013214)
- [Diethylhexyl Phthalate co-treated with diethyl phthalate co-treated with Dibutyl Phthalate co-treated with the compound co-treated with diisononyl phthalate co-treated with diisobutyl phthalate] affects ovarian follicle development, in Ovarian Follicle (PMID 34597818)
- [diethyl phthalate co-treated with Diethylhexyl Phthalate co-treated with Dibutyl Phthalate co-treated with diisononyl phthalate co-treated with diisobutyl phthalate co-treated with the compound] inhibits the reaction [CGA protein results in increased ovulation], in Ovarian Follicle (PMID 33316053)
- [Diethylhexyl Phthalate co-treated with diisononyl phthalate co-treated with diisobutyl phthalate co-treated with Dibutyl Phthalate co-treated with diethyl phthalate co-treated with the compound] results in increased peptidyl-tyrosine phosphorylation, in Epididymis, Spermatozoa (PMID 33711355)
- the compound results in increased positive regulation of actin filament depolymerization, in Ovary, Oocytes (PMID 36756972)
- [bisphenol A co-treated with Diethylhexyl Phthalate co-treated with Dibutyl Phthalate co-treated with the compound co-treated with diethyl phthalate co-treated with di-n-octyl phthalate co-treated with diisodecyl phthalate co-treated with diisononyl phthalate] results in increased positive regulation of apoptotic process, in Liver (PMID 35739755)
- [bisphenol A co-treated with Diethylhexyl Phthalate co-treated with diethyl phthalate co-treated with diisononyl phthalate co-treated with di-n-octyl phthalate co-treated with Dibutyl Phthalate co-treated with the compound co-treated with diisodecyl phthalate] results in increased positive regulation of apoptotic process, in Testis (PMID 37364641)
- the compound results in increased positive regulation of apoptotic process, in Ovary, Oocytes (PMID 36756972)
- [diethyl phthalate co-treated with Diethylhexyl Phthalate co-treated with diisononyl phthalate co-treated with Dibutyl Phthalate co-treated with diisobutyl phthalate co-treated with the compound] results in increased positive regulation of apoptotic process, in Ovary (PMID 33511402)
- Nicotinamide Mononucleotide inhibits the reaction [the compound results in increased positive regulation of apoptotic process], in Ovary, Oocytes (PMID 36756972)
- [bisphenol A co-treated with Diethylhexyl Phthalate co-treated with Dibutyl Phthalate co-treated with the compound co-treated with diethyl phthalate co-treated with di-n-octyl phthalate co-treated with diisodecyl phthalate co-treated with diisononyl phthalate] results in increased positive regulation of connective tissue replacement involved in inflammatory response wound healing, in Liver (PMID 35739755)
- [diethyl phthalate co-treated with Diethylhexyl Phthalate co-treated with diisononyl phthalate co-treated with Dibutyl Phthalate co-treated with diisobutyl phthalate co-treated with the compound] results in increased positive regulation of cytokine production involved in inflammatory response, in Uterus (PMID 40323316)
- [diethyl phthalate co-treated with Diethylhexyl Phthalate co-treated with diisononyl phthalate co-treated with Dibutyl Phthalate co-treated with diisobutyl phthalate co-treated with the compound] results in increased positive regulation of epithelial cell proliferation, in Endometrium, Epithelial Cells (PMID 40323316)
- [bisphenol A co-treated with Diethylhexyl Phthalate co-treated with diethyl phthalate co-treated with diisononyl phthalate co-treated with di-n-octyl phthalate co-treated with Dibutyl Phthalate co-treated with the compound co-treated with diisodecyl phthalate] results in increased positive regulation of estradiol secretion, in Blood, Serum (PMID 37364641)
- [1-Methyl-3-isobutylxanthine co-treated with the compound co-treated with INS protein] results in increased positive regulation of fat cell differentiation, in 3T3-L1 Cells (PMID 26820058)
- the compound promotes the reaction [[INS protein co-treated with Dexamethasone co-treated with 1-Methyl-3-isobutylxanthine] results in increased positive regulation of fat cell differentiation], in 3T3-L1 Cells (PMID 28595985)
- Curcumin inhibits the reaction [the compound promotes the reaction [[INS protein co-treated with Dexamethasone co-treated with 1-Methyl-3-isobutylxanthine] results in increased positive regulation of fat cell differentiation]], in 3T3-L1 Cells (PMID 28595985)
- [bisphenol A co-treated with Diethylhexyl Phthalate co-treated with diethyl phthalate co-treated with diisononyl phthalate co-treated with di-n-octyl phthalate co-treated with Dibutyl Phthalate co-treated with the compound co-treated with diisodecyl phthalate] results in increased positive regulation of follicle-stimulating hormone secretion, in Blood, Serum (PMID 37364641)
- [the compound co-treated with Dietary Fats] results in increased positive regulation of glucose metabolic process, in Blood (PMID 32905190)
- [diethyl phthalate co-treated with Dibutyl Phthalate co-treated with the compound co-treated with diisodecyl phthalate co-treated with bis(2-propylheptyl)phthalate co-treated with bisphenol A co-treated with 3,5,6-trichloro-2-pyridinol co-treated with 3-phenoxybenzoic acid co-treated with Dichlorodiphenyl Dichloroethylene] results in increased positive regulation of locomotion involved in locomotory behavior (PMID 32518293)
- [diethyl phthalate co-treated with Dibutyl Phthalate co-treated with diisobutyl phthalate co-treated with Diethylhexyl Phthalate co-treated with the compound co-treated with diisononyl phthalate] results in increased positive regulation of mast cell differentiation, in Adipose Tissue, Brown, Mast Cells (PMID 37021957)
- [diethyl phthalate co-treated with Dibutyl Phthalate co-treated with the compound co-treated with diisodecyl phthalate co-treated with bis(2-propylheptyl)phthalate co-treated with bisphenol A co-treated with 3,5,6-trichloro-2-pyridinol co-treated with 3-phenoxybenzoic acid co-treated with Dichlorodiphenyl Dichloroethylene] results in increased positive regulation of organ growth, in Adrenal Glands (PMID 32518293)
- the compound results in increased positive regulation of peroxisome proliferator activated receptor signaling pathway, in Liver (PMID 26519955)
- [diethyl phthalate co-treated with Diethylhexyl Phthalate co-treated with Dibutyl Phthalate co-treated with diisononyl phthalate co-treated with diisobutyl phthalate co-treated with the compound] inhibits the reaction [[CGA protein results in increased positive regulation of prostaglandin secretion] which results in increased secretion of Dinoprost], in Ovarian Follicle (PMID 33316053)
- [diethyl phthalate co-treated with Diethylhexyl Phthalate co-treated with Dibutyl Phthalate co-treated with diisononyl phthalate co-treated with diisobutyl phthalate co-treated with the compound] inhibits the reaction [[CGA protein results in increased positive regulation of prostaglandin secretion] which results in increased secretion of Dinoprostone], in Ovarian Follicle (PMID 33316053)
- the compound results in increased positive regulation of reactive oxygen species biosynthetic process, in Testis, Leydig Cells (PMID 38227285)
- the compound results in increased positive regulation of reactive oxygen species biosynthetic process, in Ovary, Oocytes (PMID 36756972)
- Nicotinamide Mononucleotide inhibits the reaction [the compound results in increased positive regulation of reactive oxygen species biosynthetic process], in Ovary, Oocytes (PMID 36756972)
- schizandrin B inhibits the reaction [the compound results in increased positive regulation of reactive oxygen species biosynthetic process], in Testis, Leydig Cells (PMID 38227285)
- [bisphenol A co-treated with Diethylhexyl Phthalate co-treated with Dibutyl Phthalate co-treated with the compound co-treated with diethyl phthalate co-treated with di-n-octyl phthalate co-treated with diisodecyl phthalate co-treated with diisononyl phthalate] results in increased positive regulation of response to oxidative stress, in Liver (PMID 35739755)
- [1-Methyl-3-isobutylxanthine co-treated with the compound co-treated with INS protein] results in increased positive regulation of sequestering of triglyceride, in 3T3-L1 Cells (PMID 26820058)
- [bisphenol A co-treated with Diethylhexyl Phthalate co-treated with diethyl phthalate co-treated with diisononyl phthalate co-treated with di-n-octyl phthalate co-treated with Dibutyl Phthalate co-treated with the compound co-treated with diisodecyl phthalate] results in increased positive regulation of testosterone secretion, in Blood, Serum (PMID 37364641)
- [the compound co-treated with Dietary Fats] results in increased positive regulation of white fat cell proliferation, in Adipose Tissue, White (PMID 32905190)
- [Diethylhexyl Phthalate co-treated with diethyl phthalate co-treated with Dibutyl Phthalate co-treated with the compound co-treated with diisononyl phthalate co-treated with diisobutyl phthalate] affects progesterone metabolic process, in Serum (PMID 34597818)
- [[Diethylhexyl Phthalate co-treated with diethyl phthalate co-treated with Dibutyl Phthalate co-treated with the compound co-treated with diisononyl phthalate co-treated with diisobutyl phthalate] affects progesterone metabolic process] which results in decreased abundance of Progesterone, in Serum (PMID 34597818)
- [diethyl phthalate co-treated with Diethylhexyl Phthalate co-treated with Dibutyl Phthalate co-treated with diisononyl phthalate co-treated with diisobutyl phthalate co-treated with the compound] affects the reaction [[CGA protein affects progesterone secretion] which affects the secretion of Progesterone], in Ovarian Follicle (PMID 33316053)
- [Diethylhexyl Phthalate co-treated with Dibutyl Phthalate co-treated with diethyl phthalate co-treated with diisobutyl phthalate co-treated with the compound co-treated with diisononyl phthalate] results in decreased prostate gland development, in Prostate (PMID 30802670)
- the compound results in increased reactive oxygen species metabolic process, in Sertoli Cells, Cells, Cultured (PMID 39921026)
- [the compound results in increased reactive oxygen species metabolic process] which results in increased abundance of Reactive Oxygen Species, in Sertoli Cells, Cells, Cultured (PMID 39921026)
- CP protein inhibits the reaction [[the compound results in increased reactive oxygen species metabolic process] which results in increased abundance of Reactive Oxygen Species], in Sertoli Cells, Cells, Cultured (PMID 39921026)
- [diethyl phthalate co-treated with Dibutyl Phthalate co-treated with diisobutyl phthalate co-treated with Diethylhexyl Phthalate co-treated with the compound co-treated with diisononyl phthalate] affects regulation of adipose tissue development, in Adipose Tissue, White (PMID 37021957)
- [diethyl phthalate co-treated with Dibutyl Phthalate co-treated with diisobutyl phthalate co-treated with Diethylhexyl Phthalate co-treated with the compound co-treated with diisononyl phthalate] affects regulation of adipose tissue development, in Adipose Tissue, Brown (PMID 37021957)
- the compound results in decreased regulation of antral ovarian follicle growth, in Ovary, Oocytes (PMID 36756972)
- [diethyl phthalate co-treated with Dibutyl Phthalate co-treated with diisobutyl phthalate co-treated with Diethylhexyl Phthalate co-treated with the compound co-treated with diisononyl phthalate] affects regulation of cell diameter, in Adipose Tissue, Brown, Adipocytes (PMID 37021957)
- [1-Methyl-3-isobutylxanthine co-treated with the compound co-treated with INS protein] affects regulation of cellular metabolic process, in 3T3-L1 Cells (PMID 26820058)
- [diethyl phthalate co-treated with Diethylhexyl Phthalate co-treated with Dibutyl Phthalate co-treated with diisobutyl phthalate co-treated with diisononyl phthalate co-treated with the compound] affects regulation of cytokine production involved in inflammatory response, in Ovary, Serum (PMID 38954831)
- [Dibutyl Phthalate co-treated with Diethylhexyl Phthalate co-treated with the compound] affects regulation of gene expression, in Ovarian Follicle (PMID 38995844)
- [bisphenol A co-treated with Diethylhexyl Phthalate co-treated with Dibutyl Phthalate co-treated with the compound co-treated with diethyl phthalate co-treated with di-n-octyl phthalate co-treated with diisodecyl phthalate co-treated with diisononyl phthalate] affects regulation of glucose metabolic process, in Blood, Serum (PMID 35739755)
- [bisphenol A co-treated with Diethylhexyl Phthalate co-treated with diethyl phthalate co-treated with diisononyl phthalate co-treated with di-n-octyl phthalate co-treated with Dibutyl Phthalate co-treated with the compound co-treated with diisodecyl phthalate] affects regulation of glucose metabolic process, in Blood, Serum (PMID 37364641)
- the compound affects regulation of monocyte extravasation, in Mammary Glands, Animal (PMID 37743007)
- [Diethylhexyl Phthalate co-treated with Dibutyl Phthalate co-treated with diethyl phthalate co-treated with diisobutyl phthalate co-treated with the compound co-treated with diisononyl phthalate] results in decreased seminal vesicle development, in Seminal Vesicles (PMID 30802670)
- [bisphenol A co-treated with Diethylhexyl Phthalate co-treated with diethyl phthalate co-treated with diisononyl phthalate co-treated with di-n-octyl phthalate co-treated with Dibutyl Phthalate co-treated with the compound co-treated with diisodecyl phthalate] affects seminiferous tubule development, in Testis, Seminiferous Tubules (PMID 37364641)
- the compound results in decreased seminiferous tubule development, in Seminiferous Tubules (PMID 29029336)
- [Diethylhexyl Phthalate co-treated with Dibutyl Phthalate co-treated with the compound co-treated with 4-nonylphenol co-treated with 4-tert-octylphenol] results in decreased seminiferous tubule development, in Seminiferous Tubules (PMID 29029336)
- [Diethylhexyl Phthalate co-treated with Dibutyl Phthalate co-treated with diethyl phthalate co-treated with diisobutyl phthalate co-treated with the compound co-treated with diisononyl phthalate] results in decreased seminiferous tubule development, in Seminiferous Tubules (PMID 30802670)
- [diethyl phthalate co-treated with Dibutyl Phthalate co-treated with the compound co-treated with diisodecyl phthalate co-treated with bis(2-propylheptyl)phthalate co-treated with bisphenol A co-treated with 3,5,6-trichloro-2-pyridinol co-treated with 3-phenoxybenzoic acid co-treated with Dichlorodiphenyl Dichloroethylene] results in decreased social behavior (PMID 32518293)
- [Diethylhexyl Phthalate co-treated with Dibutyl Phthalate co-treated with diethyl phthalate co-treated with diisobutyl phthalate co-treated with the compound co-treated with diisononyl phthalate] results in decreased spermatid development, in Spermatids (PMID 30802670)
- [bisphenol A co-treated with Diethylhexyl Phthalate co-treated with diethyl phthalate co-treated with diisononyl phthalate co-treated with di-n-octyl phthalate co-treated with Dibutyl Phthalate co-treated with the compound co-treated with diisodecyl phthalate] results in decreased spermatogenesis, in Testis, Spermatozoa (PMID 37364641)
- the compound results in decreased spermatogenesis, in Epididymis, Spermatozoa (PMID 39921026)
- [Diethylhexyl Phthalate co-treated with Dibutyl Phthalate co-treated with the compound co-treated with 4-nonylphenol co-treated with 4-tert-octylphenol] results in decreased spermatogenesis, in Testis (PMID 29029336)
- [Diethylhexyl Phthalate co-treated with Dibutyl Phthalate co-treated with diethyl phthalate co-treated with diisobutyl phthalate co-treated with the compound co-treated with diisononyl phthalate] results in decreased spermatogenesis, in Testis (PMID 30802670)
- [Diethylhexyl Phthalate co-treated with diisononyl phthalate co-treated with diisobutyl phthalate co-treated with Dibutyl Phthalate co-treated with diethyl phthalate co-treated with the compound] results in increased sperm capacitation, in Epididymis, Spermatozoa (PMID 33711355)
- the compound results in decreased sperm motility, in Epididymis, Spermatozoa (PMID 39921026)
- [Diethylhexyl Phthalate co-treated with Dibutyl Phthalate co-treated with diethyl phthalate co-treated with diisobutyl phthalate co-treated with the compound co-treated with diisononyl phthalate] results in decreased sperm motility, in Epididymis (PMID 30802670)
- [Diethylhexyl Phthalate co-treated with diisononyl phthalate co-treated with diisobutyl phthalate co-treated with Dibutyl Phthalate co-treated with diethyl phthalate co-treated with the compound] results in decreased sperm motility, in Epididymis, Spermatozoa (PMID 33711355)
- [diethyl phthalate co-treated with Dibutyl Phthalate co-treated with the compound co-treated with diisodecyl phthalate co-treated with bis(2-propylheptyl)phthalate co-treated with bisphenol A co-treated with 3,5,6-trichloro-2-pyridinol co-treated with 3-phenoxybenzoic acid co-treated with Dichlorodiphenyl Dichloroethylene] affects swimming behavior (PMID 32518293)
- [Diethylhexyl Phthalate co-treated with diethyl phthalate co-treated with Dibutyl Phthalate co-treated with the compound co-treated with diisononyl phthalate co-treated with diisobutyl phthalate] affects testosterone biosynthetic process, in Serum (PMID 34597818)
- [[Diethylhexyl Phthalate co-treated with diethyl phthalate co-treated with Dibutyl Phthalate co-treated with the compound co-treated with diisononyl phthalate co-treated with diisobutyl phthalate] affects testosterone biosynthetic process] which results in decreased abundance of Testosterone, in Serum (PMID 34597818)
- [Diethylhexyl Phthalate co-treated with Dibutyl Phthalate co-treated with diethyl phthalate co-treated with diisobutyl phthalate co-treated with the compound co-treated with diisononyl phthalate] results in decreased testosterone secretion, in Serum (PMID 30802670)
- [diethyl phthalate co-treated with Diethylhexyl Phthalate co-treated with Dibutyl Phthalate co-treated with diisononyl phthalate co-treated with diisobutyl phthalate co-treated with the compound] results in decreased testosterone secretion, in Ovarian Follicle (PMID 28013214)
- the compound results in increased tight junction disassembly, in Testis, Sertoli Cells (PMID 39921026)
- [bisphenol A co-treated with Diethylhexyl Phthalate co-treated with Dibutyl Phthalate co-treated with the compound co-treated with diethyl phthalate co-treated with di-n-octyl phthalate co-treated with diisodecyl phthalate co-treated with diisononyl phthalate] results in decreased triglyceride homeostasis, in Liver (PMID 35739755)
- the compound results in increased wound healing, spreading of cells, in Endothelial Cells, Cell Line, Tumor (PMID 31212022)

Compound: butylbenzyl phthalate (MeSH C027561)
